Organism: Homo sapiens
Source: UniProt tissue, tissue

Members (7):
CCNE1, KCNK1, MR1, PLA2G3, PNPLA8, PRDM11, SCUBE3

Category: Bronchial epithelial cells